Butachlor (cpd07816) in ModelSEED biochemistry

formula C17H26ClNO2, charge 0, mass 311.0; SMILES CCCCOCN(C(=O)CCl)c1c(CC)cccc1CC; InChIKey HKPHPIREJKHECO-UHFFFAOYSA-N

Synonyms: 2',6'-Diethyl-N-butoxymethyl-2-chloroacetanilide; 2',6'-Diethyl-N-butoxymethyl-alpha-chloroacetanilide; 2-Chloro-2',6'-diethyl-N-(butoxymethyl)acetanilide; N-(butoxymethyl)-2-chloro-N-(2,6-diethylphenyl)acetamide; N-(Butoxymethyl)-2-chloro-2',6'-diethylacetanilide; N-Butoxymethyl-alpha-chloro-2',6'-diethylacetanilide

KEGG C10931; MetaCyc CPD-18941; ChEBI 3230

Consumed in:
- H2O + Butachlor <=> butoxymethanol + 2-chloro-N-(2,6-diethylphenyl)acetamide (rxn40506, EC 3.5.99.M2)
- O2 + 2 H+ + Butachlor + 2 Reduced-ferredoxins <=> H2O + 2 Oxidized-ferredoxins + butyl formate + 2-chloro-N-(2,6-diethylphenyl)acetamide (rxn43996, EC 1.14.15.23)
- H2O + Butachlor <=> n-Butanol + 2-chloro-N-(2,6-diethylphenyl)-N-hydroxymethylacetamide (rxn45801)
- NADPH + Butachlor <=> NADP + H+ + Phthalate + BHT + UNKNOWN (rxn47507)
- H2O + Butachlor <=> Optal + Alachlor (rxn47791)
- O2 + 2 H+ + Butachlor + 2 reduced [2Fe-2S]-[ferredoxin] <=> H2O + butyl formate + 2-chloro-N-(2,6-diethylphenyl)acetamide + 2 oxidized [2Fe-2S]-[ferredoxin] (rxn53280)